MNXR166209: acyl-CoA dehydrogenase (NADP(+))

Reaction: NADP(+) (MNXM5) + a 2,3-saturated acyl-CoA (MNXM726999) = NADPH (MNXM738702) + a 2,3-dehydroacyl-CoA (MNXM741122)
Not balanced or not checked.
Compounds:
- NADP(+) (MNXM5; chebi:58349), C21H25N7O17P3, charge -3, SMILES NC(=O)C1=CC=C[N+]([C@@H]2O[C@H](COP(=O)([O-])OP(=O)([O-])OC[C@H]3O[C@@H](N4C=NC5=C4N=CN=C5N)[C@H](OP(=O)([O-])[O-])[C@@H]3O)[C@@H](O)[C@H]2O)=C1
- a 2,3-saturated acyl-CoA (MNXM726999; chebi:65111), C24H35N7O17P3S*, charge -4, SMILES [*]CCC(=O)SCCNC(=O)CCNC(=O)[C@H](O)C(C)(C)COP(=O)([O-])OP(=O)([O-])OC[C@H]1O[C@@H](N2C=NC3=C2N=CN=C3N)[C@H](O)[C@@H]1OP(=O)([O-])[O-]
- NADPH (MNXM738702; chebi:57783), C21H26N7O17P3, charge -4, SMILES NC(=O)C1=CN([C@@H]2O[C@H](COP(=O)([O-])OP(=O)([O-])OC[C@H]3O[C@@H](N4C=NC5=C4N=CN=C5N)[C@H](OP(=O)([O-])[O-])[C@@H]3O)[C@@H](O)[C@H]2O)C=CC1
- a 2,3-dehydroacyl-CoA (MNXM741122; chebi:60015), C24H33N7O17P3S*, charge -4, SMILES [*]C=CC(=O)SCCNC(=O)CCNC(=O)[C@H](O)C(C)(C)COP(=O)([O-])OP(=O)([O-])OC[C@H]1O[C@@H](N2C=NC3=C2N=CN=C3N)[C@H](O)[C@@H]1OP(=O)([O-])[O-]
EC numbers: 1.3.1.8 (acyl-CoA dehydrogenase (NADP(+)))

The same reaction in each source database:
- Rhea 22460: a 2,3-saturated acyl-CoA + NADP(+) = a 2,3-dehydroacyl-CoA + NADPH + H(+)
